GNL3L: innate immunity interactions
Curated in InnateDB. Organism: Homo sapiens.

ALAS1 interacts with GNL3L (physical association). two hybrid, PMID 25416956
GNL3L interacts with ELAVL1 (physical association; GNL3L rna). anti bait coimmunoprecipitation, epithelial cell, cervical cancer cell line, PMID 19322201